MNXR132801: (S)-mandelate dehydrogenase

Reaction: FMNH2 + 2 H(+) + indole-3-pyruvate = (R)-3-(indol-3-yl)lactate + FMN
Mass and charge balanced.
Compounds:
- FMNH2 (MNXM1107623; chebi:57618), C17H21N4O9P, charge -2, SMILES CC1=C(C)C=C2C(=C1)NC1=C(NC(=O)NC1=O)N2C[C@H](O)[C@H](O)[C@H](O)COP(=O)([O-])[O-]
- H(+) (MNXM1; mnx:PROTON), H, charge 1, SMILES [H+]
- indole-3-pyruvate (MNXM315; chebi:17640), C11H8NO3, charge -1, SMILES O=C([O-])C(=O)CC1=CNC2=C1C=CC=C2
- (R)-3-(indol-3-yl)lactate (MNXM1363665; chebi:55529), C11H10NO3, charge -1, SMILES O=C([O-])[C@H](O)CC1=CNC2=C1C=CC=C2
- FMN (MNXM1364147; chebi:17621), C17H21N4O9P, charge 0, SMILES CC1=C(C)C=C2C(=C1)N=C1C(=O)NC(=O)N=C1N2C[C@H](O)[C@H](O)[C@H](O)COP(=O)(O)O
EC numbers: 1.1.99.31 ((S)-mandelate dehydrogenase)

The same reaction in each source database:
- SABIO-RK 6589: Riboflavin-5-phosphate + Indolelactate = Reduced FMN + Indolepyruvate
